Organism: Bos taurus
Source: miRTarBase
Content: experimentally tested microRNA to target interactions; genes are those of the organism named

Repressed targets with strong evidence (1):
- PTEN (phosphatase and tensin homolog): Immunohistochemistry, Luciferase reporter assay, qRT-PCR, Western blot; PMID 26503952

microRNA: bta-miR-26b
